# 4-diphosphocytidyl-2-C-methyl-D-erythritol kinase
KEGG ortholog K00919
Symbol: ispE
EC: 2.7.1.148

[Reactions catalysed]
  4-(Cytidine 5'-diphospho)-2-C-methyl-D-erythritol + ATP <=> 2-Phospho-4-(cytidine 5'-diphospho)-2-C-methyl-D-erythritol + ADP (R05634)

[Pathways]
  Terpenoid backbone biosynthesis (map00900)
  Metabolic pathways (map01100)
  Biosynthesis of secondary metabolites (map01110)

[Modules]
  C5 isoprenoid biosynthesis, non-mevalonate pathway (M00096)

[Functional classification]
  Enzymes > 2. Transferases > 2.7  Transferring phosphorus-containing groups > 2.7.1  Phosphotransferases with an alcohol group as acceptor > 2.7.1.148  4-(cytidine 5'-diphospho)-2-C-methyl-D-erythritol kinase

[Genes in model organisms]
  Arabidopsis thaliana (thale cress): CDPMEK
  Escherichia coli K-12 MG1655: ispE
  Bacillus subtilis subsp. subtilis 168: ipk
  Oryza sativa japonica (Japanese rice): CDPMEK
  Mycobacterium tuberculosis H37Rv: ispE
  Pseudomonas aeruginosa PAO1: ipk
  Synechocystis sp. PCC 6803: sll0711

[Cross-references]
  COG: COG1947
  GO: 0008698

[References]
  Luttgen H et al. Biosynthesis of terpenoids: YchB protein of Escherichia coli phosphorylates the 2-hydroxy group of 4-diphosphocytidyl-2C-methyl-D-erythritol. Proc Natl Acad Sci U S A 97:1062-7 (2000) doi:10.1073/pnas.97.3.1062
